Ortholog: angiotensin II receptor type 1
KEGG ortholog K04166
Symbol: AGTR1

Pathways:
Calcium signaling pathway (map04020)
cGMP-PKG signaling pathway (map04022)
Phospholipase D signaling pathway (map04072)
Neuroactive ligand-receptor interaction (map04080)
Hormone signaling (map04081)
Adrenergic signaling in cardiomyocytes (map04261)
Vascular smooth muscle contraction (map04270)
Apelin signaling pathway (map04371)
Renin-angiotensin system (map04614)
Renin secretion (map04924)
Aldosterone synthesis and secretion (map04925)
Cortisol synthesis and secretion (map04927)
AGE-RAGE signaling pathway in diabetic complications (map04933)
Cushing syndrome (map04934)
Coronavirus disease - COVID-19 (map05171)
Pathways in cancer (map05200)
Diabetic cardiomyopathy (map05415)

Diseases:
Renal tubular dysgenesis (H00575)
High blood pressure (H01633)

Functional classification:
KEGG Orthology (KO) > Brite Hierarchies > Protein families: genetic information processing > Membrane trafficking
KEGG Orthology (KO) > Brite Hierarchies > Protein families: signaling and cellular processes > G protein-coupled receptors
Membrane trafficking > Endocytosis > Rab GTPases and associated proteins > Rab associated proteins
G protein-coupled receptors > Rhodopsin family > Peptide > Angiotensin

Genes in model organisms:
Homo sapiens (human): AGTR1
Mus musculus (house mouse): Agtr1a, Agtr1b
Rattus norvegicus (rat): Agtr1a, Agtr1b
Danio rerio (zebrafish): agtr1b, agtr1a

Cross-references:
GO: 0001596
TC: 9.A.14.13.1

References:
Ji H et al. Molecular cloning, sequencing and functional expression of an amphibian angiotensin II receptor. Biochem Biophys Res Commun 194:756-62 (1993) PMID:7688227
Bergsma DJ et al. Cloning and characterization of a human angiotensin II type 1 receptor. Biochem Biophys Res Commun 183:989-95 (1992) PMID:1567413
